Pathway: molybdopterin biosynthesis
Organism: Mannheimia succiniciproducens (strain KCTC 0769BP / MBEL55E)

Class: Cofactor biosynthesis

Member: GTP 3',8-cyclase, gene moaA (MS1021), UniProt Q65TT2, EC 4.1.99.22
  GTP + AH2 + S-adenosyl-L-methionine = (8S)-3',8-cyclo-7,8-dihydroguanosine 5'-triphosphate + 5'-deoxyadenosine + L-methionine + A + H(+) [RHEA:49576]
  Cofactors: [4Fe-4S] cluster
  Evidence for the pathway: by sequence model
Member: Cyclic pyranopterin monophosphate synthase, gene moaC (MS1022), UniProt Q65TT1, EC 4.6.1.17
  (8S)-3',8-cyclo-7,8-dihydroguanosine 5'-triphosphate = cyclic pyranopterin phosphate + diphosphate [RHEA:49580]
  Function: Catalyzes the conversion of (8S)-3',8-cyclo-7,8-dihydroguanosine 5'-triphosphate to cyclic pyranopterin monophosphate (cPMP).
  Evidence for the pathway: by sequence model
